MNXR162045: Phospholipid: diacylglycerol acyltransferase (16:0/16:0/18:3(6Z,9Z,12Z))

Reaction: 1-16:0-2-lysophosphatidylcholine + Triacylglycerol (16:0/16:0/18:3(6Z,9Z,12Z)) = Phosphatidylcholine(16:0/18:3(6Z,9Z,12Z)) + 1,2-dihexadecanoyl-sn-glycerol
Not balanced or not checked.
Compounds:
- 1-16:0-2-lysophosphatidylcholine (MNXM1091649; biggM:1agpc160)
- Triacylglycerol (16:0/16:0/18:3(6Z,9Z,12Z)) (MNXM1094175; biggM:tag160160183n6)
- Phosphatidylcholine(16:0/18:3(6Z,9Z,12Z)) (MNXM1093724; biggM:pc160183n6)
- 1,2-dihexadecanoyl-sn-glycerol (MNXM3132; chebi:82929), C35H68O5, charge 0, SMILES CCCCCCCCCCCCCCCC(=O)OC[C@H](CO)OC(=O)CCCCCCCCCCCCCCC

The same reaction in each source database:
- BiGG PLDAGAT_PALM_PALM_GLNA_PC_2_c (Phospholipid: diacylglycerol acyltransferase (16:0/16:0/18:3(6Z,9Z,12Z))): 1-16:0-2-lysophosphatidylcholine + Triacylglycerol (16:0/16:0/18:3(6Z,9Z,12Z)) = 1,2-Diacyl-sn-glycerol (dihexadecanoyl, n-C16:0) + Phosphatidylcholine(16:0/18:3(6Z,9Z,12Z))
